# Cytochrome C

Organism: Homo sapiens
Source: MitoCarta3.0 (Rath et al. 2021, PMID:33174596)

Members (2):
- HCCS (holocytochrome c synthase): (intermembrane space)
- CYCS (cytochrome c, somatic): (intermembrane space)

Parent terms: is a OXPHOS
